EC 1.1.1.369: D-chiro-inositol 1-dehydrogenase

Reaction catalysed:
- 1D-chiro-inositol + NAD(+) = scyllo-inosine + NADH + H(+)
Other names: DCI 1-dehydrogenase
Comments:
- The enzyme, found in the bacterium Bacillus subtilis, also catalyzes the reaction of EC 1.1.1.18 and can also use D-glucose and D-xylose.
- It shows trace activity with D-ribose and D-fructose.
- It is part of a myo-inositol/D-chiro-inositol degradation pathway leading to acetyl-CoA.
- Formerly EC 1.1.1.n6.
Class: Oxidoreductases (EC 1.-.-.-) > Acting on the CH-OH group of donors (EC 1.1.-.-) > With NAD(+) or NADP(+) as acceptor (EC 1.1.1.-)
Rhea reactions: 1D-chiro-inositol + NAD(+) = scyllo-inosine + NADH + H(+) (RHEA:25832)
Pathways recorded on its proteins:
- Polyol metabolism; myo-inositol degradation into acetyl-CoA; acetyl-CoA from myo-inositol (7)

Swiss-Prot proteins (7 in 7 organisms):
- Bacillus licheniformis (strain ATCC 14580 / DSM 13 / JCM 2505 / CCUG 7422 / NBRC 12200 / NCIMB 9375 / NCTC 10341 / NRRL NRS-1264 / Gibson 46): iolG (Q65D06)
- Bacillus subtilis (strain 168): iolG (P26935)
- Bacillus velezensis (strain DSM 23117 / BGSC 10A6 / LMG 26770 / FZB42) (Bacillus amyloliquefaciens subsp. plantarum): iolG (A7ZAH5)
- Halalkalibacterium halodurans (strain ATCC BAA-125 / DSM 18197 / FERM 7344 / JCM 9153 / C-125) (Bacillus halodurans): iolG (Q9KAH1)
- Lacticaseibacillus casei (Lactobacillus casei): iolG (A5YBJ7)
- Lactiplantibacillus plantarum (strain ATCC BAA-793 / NCIMB 8826 / WCFS1) (Lactobacillus plantarum): iolG (Q88S38)
- Shouchella clausii (strain KSM-K16) (Alkalihalobacillus clausii): iolG (Q5WKY6)
